NDUFA13
Type: protein
Organism: Homo sapiens
Identifier: Q9P0J0
Protein name: NADH dehydrogenase [ubiquinone] 1 alpha subcomplex subunit 13

Curated causal relations that act on it:
- TFEB (Transcription factor EB) increases the expression of NDUFA13 by transcriptional regulation (indirect).
  Evidence (PMID 33176151): Genes responsive to high, sustained levels of nuclear TFEB induced by Torin treatment included CTSF, NPC2, BLOC1S3, and BLOC1S2, which function in lysosomal degradation, transport, and biogenesis; NDUFS4, NDUFA13, NDUFA8, NDUFA1, NDUFB10, and NDUFAF2, subunits of mitochondrial NADH dehydrogenase; PPARG and PPARGC1A, a nuclear receptor and co-factor regulating lipid metabolism; and BHLHE40 and BHLHE41, two transcriptional repressors (Figures 4B and 4D; Table S4).